Pathway figure: Interplay between Wnt signaling and other anti-ageing pathways
Paper: Signaling pathway cross talk in Alzheimer’s disease. Juan A Godoy, et al. Cell Commun Signal. 2014;12:23-23. PMC3977891, F2
Automatic matches of the figure's words to Homo sapiens gene names (unchecked): APC, GSK3B, CAMKK2, MTOR, SIRT1

Caption: Interplay between Wnt signaling and other anti-ageing pathways. In this scheme we show the integration and interaction of multiple signaling pathways: the first line (top) shows a Wnt ligand, binding Frizzled receptor and activated canonical and non-canonical Wnt signaling. The canonical pathway (left) leads to GSK3β inhibition. AMPK activation is known to inhibit by GSK3β. The non-canonical pathway (right) increases intracellular Ca2+ levels. Nitric oxide (NO), a second messenger, is known to directly activate AMPK. AMPK is also activated by Ca2+ through CaMKK2. Therefore, AMPK activation by the Wnt pathway represents a hypothetical concept (“theoretical model” in transparent gray box). In the second line, AMPK leads to activation of Sirt1 (right). Sirt1 de-acetylates PGC-1α, and this transcription factor translocates to the nucleus and interacts with PPARγ heterodimerization to enhance the expression of mitochondrial biogenesis genes. As well, AMPK inhibits mTOR complex (right) resulting in autophagy stimulation. Additionally, we show the established target of several compounds (Li+, Metformin, Rapamicin, Resveratrol and Thiazolidinediones) on these intricate inter-linking signaling pathways to neuronal energy availability and cellular life span. Abbreviations: G, G-protein-coupled receptor; Dvl, Segment polarity protein disheveled homolog DVL-1; APC, adenomatous polyposis coli protein; Ca2+, calcium; Ca2+/CaM-dependent protein kinase kinase β (CaMKKβ); AMPK, 5' adenosine monophosphate-activated protein kinase; mTOR, mechanistic target of rapamycin, Sirt1, silent mating-type information regulator 2 homolog 1; PGC-1α, peroxisome proliferator-activated receptor gamma co-activator 1-α; GSK-3β, Glycogen synthase kinase 3; P,PPARα, phosphorylation; peroxisome proliferator-activated receptor alpha; Li+; lithium.
